Curated chemical-gene interactions, Comparative Toxicogenomics Database
Organism: Homo sapiens

The compound results in decreased secretion of protein:
- MMP2, MMP9 (PMID 20450969)

The compound results in increased expression of protein:
- BAX (PMID 20450969)

The compound results in decreased expression of protein:
- BCL2 (PMID 20450969)

Effects on cell and tissue processes:
- the compound results in increased apoptotic process, in Jurkat Cells (PMID 25014873)
- the compound results in decreased cell population proliferation, in Jurkat Cells (PMID 25014873)
- the compound results in increased negative regulation of mitotic cell cycle, in Jurkat Cells (PMID 25014873)

Compound: E-2-(4'-methoxybenzylidene)-benzusuberone (MeSH C515537)
